Chorismate biosynthesis in Haloquadratum walsbyi (strain DSM 16790 / HBSQ001)

Class: Metabolic intermediate biosynthesis

Member: 3-phosphoshikimate 1-carboxyvinyltransferase, gene aroA (HQ_3358A), UniProt Q18F09, EC 2.5.1.19
  3-phosphoshikimate + phosphoenolpyruvate => 5-O-(1-carboxyvinyl)-3-phosphoshikimate + phosphate [RHEA:21256]
  Location: Cytoplasm
  Evidence for the pathway: by sequence model

Sub-pathway: chorismate from D-erythrose 4-phosphate and phosphoenolpyruvate
Step 3 of 7: 3-dehydroquinate dehydratase, gene aroD (HQ_1154A), UniProt Q18DY7, EC 4.2.1.10
  3-dehydroquinate = 3-dehydroshikimate + H2O [RHEA:21096]
  Function: Involved in the third step of the chorismate pathway, which leads to the biosynthesis of aromatic amino acids. Catalyzes the cis-dehydration of 3-dehydroquinate (DHQ) and introduces the first double bond of the aromatic ring to yield 3-dehydroshikimate.
  Evidence for the pathway: by sequence model
Step 4 of 7: Shikimate dehydrogenase (NADP(+)), gene aroE (HQ_1245A), UniProt Q18KS0, EC 1.1.1.25
  shikimate + NADP(+) = 3-dehydroshikimate + NADPH + H(+) [RHEA:17737]
  Evidence for the pathway: by sequence model
Step 7 of 7: Chorismate synthase, gene aroC (HQ_3357A), UniProt Q18F10, EC 4.2.3.5
  5-O-(1-carboxyvinyl)-3-phosphoshikimate = chorismate + phosphate [RHEA:21020]
  Cofactors: FMNH2
  Evidence for the pathway: by sequence model
